Functional roles, each with the reactions it catalyses.

Glycerol-3-phosphate cytidylyltransferase (EC 2.7.7.39)
  CTP + H+ + Glycerol-3-phosphate <=> PPi + CDPglycerol (rxn00621)
CDP-glycerol: N-acetyl-beta-D-mannosaminyl-1,4-N-acetyl-D-glucosaminyldiphosphoundecaprenyl glycerophosphotransferase
  45 CDPglycerol + N-Acetyl-beta-D-mannosaminyl-1,4-N-acetyl-D- glucosaminyldiphosphoundecaprenol <=> 45 CMP + 45 H+ + Prenol-45n teichoic acid (rxn10192)
CDP-glycerol:poly(glycerophosphate) glycerophosphotransferase (EC 2.7.8.12)
  45 CDPglycerol + N-Acetyl-beta-D-mannosaminyl-1,4-N-acetyl-D- glucosaminyldiphosphoundecaprenol <=> 45 CMP + 45 H+ + Prenol-45n teichoic acid (rxn10192)
  24 CDPglycerol + Diglucosyl-1,2 dipalmitoylglycerol <=> 24 CMP + 24 H+ + Palmitoyllipoteichoic acid (n=24), linked, unsubstituted (rxn10289)
  24 CDPglycerol + Diglucosyl-1,2 dimyristoylglycerol <=> 24 CMP + 24 H+ + Myristoyllipoteichoic acid (n=24), linked, unsubstituted (rxn10290)
  24 CDPglycerol + Diglucosyl-1,2 distearoylglycerol <=> 24 CMP + 24 H+ + Stearoyllipoteichoic acid (n=24), linked, unsubstituted (rxn10291)
  24 CDPglycerol + Diglucosyl-1,2 diisoheptadecanoylglycerol <=> 24 CMP + 24 H+ + Isoheptadecanoyllipoteichoic acid (n=24), linked, unsubstituted (rxn10292)
  24 CDPglycerol + Diglucosyl-1,2 dianteisoheptadecanoylglycerol <=> 24 CMP + 24 H+ + Anteisoheptadecanoyllipoteichoic acid (n=24), linked, unsubstituted (rxn10293)
  24 CDPglycerol + Diglucosyl-1,2 diisotetradecanoylglycerol <=> 24 CMP + 24 H+ + Isotetradecanoyllipoteichoic acid (n=24), linked, unsubstituted (rxn10294)
  24 CDPglycerol + Diglucosyl-1,2 diisopentadecanoylglycerol <=> 24 CMP + 24 H+ + Isopentadecanoyllipoteichoic acid (n=24), linked, unsubstituted (rxn10295)
  24 CDPglycerol + Diglucosyl-1,2 dianteisopentadecanoylglycerol <=> 24 CMP + 24 H+ + Anteisopentadecanoyllipoteichoic acid (n=24), linked, unsubstituted (rxn10296)
  24 CDPglycerol + Diglucosyl-1,2 diisohexadecanoylglycerol <=> 24 CMP + 24 H+ + Isohexadecanoyllipoteichoic acid (n=24), linked, unsubstituted (rxn10297)
D-alanine--poly(phosphoribitol) ligase subunit 1 (EC 6.1.1.13)
  45 ATP + 45 D-Alanine + Prenol-45n teichoic acid <=> 45 PPi + 45 AMP + 45 H+ + Prenol-45n teichoic acid-alanine substituted (rxn10191)
D-alanine--poly(phosphoribitol) ligase subunit 2 (EC 6.1.1.13)
  45 ATP + 45 D-Alanine + Prenol-45n teichoic acid <=> 45 PPi + 45 AMP + 45 H+ + Prenol-45n teichoic acid-alanine substituted (rxn10191)
D-alanyl transfer protein DltB
  45 ATP + 45 D-Alanine + Prenol-45n teichoic acid <=> 45 PPi + 45 AMP + 45 H+ + Prenol-45n teichoic acid-alanine substituted (rxn10191)
Poly(glycerophosphate chain) D-alanine transfer protein DltD
  45 ATP + 45 D-Alanine + Prenol-45n teichoic acid <=> 45 PPi + 45 AMP + 45 H+ + Prenol-45n teichoic acid-alanine substituted (rxn10191)
  24 ATP + 24 D-Alanine + Palmitoyllipoteichoic acid (n=24), linked, unsubstituted <=> 24 PPi + 24 AMP + 24 H+ + Palmitoyllipoteichoic acid (n=24), linked, D-alanine substituted (rxn10316)
  24 ATP + 24 D-Alanine + Myristoyllipoteichoic acid (n=24), linked, unsubstituted <=> 24 PPi + 24 AMP + 26 H+ + Myristoyllipoteichoic acid (n=24), linked, D-alanine substituted (rxn10317)
  24 ATP + 24 D-Alanine + Stearoyllipoteichoic acid (n=24), linked, unsubstituted <=> 24 PPi + 24 AMP + 24 H+ + Stearoyllipoteichoic acid (n=24), linked, D-alanine substituted (rxn10318)
  24 ATP + 24 D-Alanine + Isoheptadecanoyllipoteichoic acid (n=24), linked, unsubstituted <=> 24 PPi + 24 AMP + 24 H+ + Isoheptadecanoyllipoteichoic acid (n=24), linked, D-alanine substituted (rxn10319)
  24 ATP + 24 D-Alanine + Anteisoheptadecanoyllipoteichoic acid (n=24), linked, unsubstituted <=> 24 PPi + 24 AMP + 24 H+ + Anteisoheptadecanoyllipoteichoic acid (n=24), linked, D-alanine substituted (rxn10320)
  24 ATP + 24 D-Alanine + Isotetradecanoyllipoteichoic acid (n=24), linked, unsubstituted <=> 24 PPi + 24 AMP + 24 H+ + Isotetradecanoyllipoteichoic acid (n=24), linked, D-alanine substituted (rxn10321)
  24 ATP + 24 D-Alanine + Isopentadecanoyllipoteichoic acid (n=24), linked, unsubstituted <=> 24 PPi + 24 AMP + 24 H+ + Isopentadecanoyllipoteichoic acid (n=24), linked, D-alanine substituted (rxn10322)
  24 ATP + 24 D-Alanine + Anteisopentadecanoyllipoteichoic acid (n=24), linked, unsubstituted <=> 24 PPi + 24 AMP + 23 H+ + Anteisopentadecanoyllipoteichoic acid (n=24), linked, D-alanine substituted (rxn10323)
  24 ATP + 24 D-Alanine + Isohexadecanoyllipoteichoic acid (n=24), linked, unsubstituted <=> 24 PPi + 24 AMP + 24 H+ + Isohexadecanoyllipoteichoic acid (n=24), linked, D-alanine substituted (rxn10324)
Teichoic acid export ATP-binding protein TagH (EC 3.6.3.40)
  Prenol-45n teichoic acid + Peptidoglycan polymer (n-1 subunits) <=> H+ + Undecaprenylphosphate + glycerol teichoic acid (n=45), linked, unsubstituted (rxn10194)
  Prenol-45n teichoic acid-glucose substituted + Peptidoglycan polymer (n-1 subunits) <=> H+ + Undecaprenylphosphate + glycerol teichoic acid (n=45), linked, glucose substituted (rxn10195)
  Prenol-45n teichoic acid-alanine substituted + Peptidoglycan polymer (n-1 subunits) <=> H+ + Undecaprenylphosphate + glycerol teichoic acid (n=45), linked, D-ala substituted (rxn10196)
Teichoic acid translocation permease protein TagG
  Prenol-45n teichoic acid + Peptidoglycan polymer (n-1 subunits) <=> H+ + Undecaprenylphosphate + glycerol teichoic acid (n=45), linked, unsubstituted (rxn10194)
  Prenol-45n teichoic acid-glucose substituted + Peptidoglycan polymer (n-1 subunits) <=> H+ + Undecaprenylphosphate + glycerol teichoic acid (n=45), linked, glucose substituted (rxn10195)
  Prenol-45n teichoic acid-alanine substituted + Peptidoglycan polymer (n-1 subunits) <=> H+ + Undecaprenylphosphate + glycerol teichoic acid (n=45), linked, D-ala substituted (rxn10196)
Undecaprenyl-phosphate N-acetylglucosaminyl 1-phosphate transferase (EC 2.7.8.-)
  UDP-N-acetylglucosamine + Undecaprenylphosphate <=> UMP + Undecaprenyl diphospho N-acetyl-glucosamine (rxn08040)
  24 UDP-N-acetylglucosamine + Palmitoyllipoteichoic acid (n=24), linked, unsubstituted <=> 24 UDP + 24 H+ + Palmitoyllipoteichoic acid (n=24), linked, N-acetyl-D-glucosamine (rxn10307)
  24 UDP-N-acetylglucosamine + Myristoyllipoteichoic acid (n=24), linked, unsubstituted <=> 24 UDP + 24 H+ + Myristoyllipoteichoic acid (n=24), linked, N-acetyl-D-glucosamine (rxn10308)
  24 UDP-N-acetylglucosamine + Stearoyllipoteichoic acid (n=24), linked, unsubstituted <=> 24 UDP + 24 H+ + Stearoyllipoteichoic acid (n=24), linked, N-acetyl-D-glucosamine (rxn10309)
  24 UDP-N-acetylglucosamine + Isoheptadecanoyllipoteichoic acid (n=24), linked, unsubstituted <=> 24 UDP + 24 H+ + Isoheptadecanoyllipoteichoic acid (n=24), linked, N-acetyl-D-glucosamine (rxn10310)
  24 UDP-N-acetylglucosamine + Anteisoheptadecanoyllipoteichoic acid (n=24), linked, unsubstituted <=> 24 UDP + 24 H+ + Anteisoheptadecanoyllipoteichoic acid (n=24), linked, N-acetyl-D-glucosamine (rxn10311)
  24 UDP-N-acetylglucosamine + Isotetradecanoyllipoteichoic acid (n=24), linked, unsubstituted <=> 24 UDP + 24 H+ + Isotetradecanoyllipoteichoic acid (n=24), linked, N-acetyl-D-glucosamine (rxn10312)
  24 UDP-N-acetylglucosamine + Isopentadecanoyllipoteichoic acid (n=24), linked, unsubstituted <=> 24 UDP + 24 H+ + Isopentadecanoyllipoteichoic acid (n=24), linked, N-acetyl-D-glucosamine (rxn10313)
  24 UDP-N-acetylglucosamine + Anteisopentadecanoyllipoteichoic acid (n=24), linked, unsubstituted <=> 24 UDP + 24 H+ + Anteisopentadecanoyllipoteichoic acid (n=24), linked, N-acetyl-D-glucosamine (rxn10314)
  24 UDP-N-acetylglucosamine + Isohexadecanoyllipoteichoic acid (n=24), linked, unsubstituted <=> 24 UDP + 24 H+ + Isohexadecanoyllipoteichoic acid (n=24), linked, N-acetyl-D-glucosamine (rxn10315)
N-acetylmannosaminyltransferase (EC 2.4.1.187)
  UDP-N-acetyl-D-mannosamine + Undecaprenyl diphospho N-acetyl-glucosamine <=> UDP + H+ + N-Acetyl-beta-D-mannosaminyl-1,4-N-acetyl-D- glucosaminyldiphosphoundecaprenol (rxn03852)
Undecaprenyl-diphosphatase (EC 3.6.1.27)
  H2O + Bactoprenyl diphosphate => Phosphate + H+ + Undecaprenylphosphate (rxn03901)
2-C-methyl-D-erythritol 4-phosphate cytidylyltransferase (EC 2.7.7.60)
  CTP + H+ + 2-C-methyl-D-erythritol4-phosphate <=> PPi + 4--cytidine5-diphospho-2-C-methyl-D-erythritol (rxn03907)
Minor teichoic acid biosynthesis protein GgaA
  H2O + 30 UDP-glucose + 30 UDP-N-acetyl-D-galactosamine <=> 30 UDP + 60 H+ + 30 UMP + tcam (rxn10197)
Minor teichoic acid biosynthesis protein GgaB
  H2O + 30 UDP-glucose + 30 UDP-N-acetyl-D-galactosamine <=> 30 UDP + 60 H+ + 30 UMP + tcam (rxn10197)
diglucosyldiacylglycerol synthase (LTA membrane anchor synthesis)
  UDP-glucose + Monoglucosyl-1,2 dipalmitoylglycerol <=> UDP + H+ + Diglucosyl-1,2 dipalmitoylglycerol (rxn10271)
  UDP-glucose + Monoglucosyl-1,2 dimyristoylglycerol <=> UDP + H+ + Diglucosyl-1,2 dimyristoylglycerol (rxn10272)
  UDP-glucose + Monoglucosyl-1,2 distearoylglycerol <=> UDP + H+ + Diglucosyl-1,2 distearoylglycerol (rxn10273)
  UDP-glucose + Monoglucosyl-1,2 diisoheptadecanoylglycerol <=> UDP + H+ + Diglucosyl-1,2 diisoheptadecanoylglycerol (rxn10274)
  UDP-glucose + Monoglucosyl-1,2 dianteisoheptadecanoylglycerol <=> UDP + H+ + Diglucosyl-1,2 dianteisoheptadecanoylglycerol (rxn10275)
  UDP-glucose + Monoglucosyl-1,2 diisotetradecanoylglycerol <=> UDP + H+ + Diglucosyl-1,2 diisotetradecanoylglycerol (rxn10276)
  UDP-glucose + Monoglucosyl-1,2 diisopentadecanoylglycerol <=> UDP + H+ + Diglucosyl-1,2 diisopentadecanoylglycerol (rxn10277)
  UDP-glucose + Monoglucosyl-1,2 dianteisopentadecanoylglycerol <=> UDP + H+ + Diglucosyl-1,2 dianteisopentadecanoylglycerol (rxn10278)
  UDP-glucose + Monoglucosyl-1,2 diisohexadecanoylglycerol <=> UDP + H+ + Diglucosyl-1,2 diisohexadecanoylglycerol (rxn10279)
  UDP-glucose + 1,2-Diacyl-sn-glycerol dihexadecanoyl <=> UDP + H+ + Monoglucosyl-1,2 dipalmitoylglycerol (rxn10280)
  UDP-glucose + 1,2-Diacyl-sn-glycerol ditetradecanoyl <=> UDP + H+ + Monoglucosyl-1,2 dimyristoylglycerol (rxn10281)
  UDP-glucose + 1,2-Diacyl-sn-glycerol dioctadecanoyl <=> UDP + H+ + Monoglucosyl-1,2 distearoylglycerol (rxn10282)
  UDP-glucose + 1,2-Diisoheptadecanoyl-sn-glycerol <=> UDP + H+ + Monoglucosyl-1,2 diisoheptadecanoylglycerol (rxn10283)
  UDP-glucose + 1,2-Dianteisoheptadecanoyl-sn-glycerol <=> UDP + H+ + Monoglucosyl-1,2 dianteisoheptadecanoylglycerol (rxn10284)
  UDP-glucose + 1,2-Diisotetradecanoyl-sn-glycerol <=> UDP + H+ + Monoglucosyl-1,2 diisotetradecanoylglycerol (rxn10285)
  UDP-glucose + 1,2-Diisopentadecanoyl-sn-glycerol <=> UDP + H+ + Monoglucosyl-1,2 diisopentadecanoylglycerol (rxn10286)
  UDP-glucose + 1,2-Dianteisopentadecanoyl-sn-glycerol <=> UDP + H+ + Monoglucosyl-1,2 dianteisopentadecanoylglycerol (rxn10287)
  UDP-glucose + 1,2-Diisohexadecanoyl-sn-glycerol <=> UDP + H+ + Monoglucosyl-1,2 diisohexadecanoylglycerol (rxn10288)
Poly(glycerol-phosphate) alpha-glucosyltransferase (EC 2.4.1.52)
  45 UDP-glucose + Prenol-45n teichoic acid <=> 45 UDP + 45 H+ + Prenol-45n teichoic acid-glucose substituted (rxn10193)
  24 UDP-glucose + Palmitoyllipoteichoic acid (n=24), linked, unsubstituted <=> 24 UDP + 24 H+ + Palmitoyllipoteichoic acid (n=24), linked, glucose substituted (rxn10298)
  24 UDP-glucose + Myristoyllipoteichoic acid (n=24), linked, unsubstituted <=> 24 UDP + 24 H+ + Myristoyllipoteichoic acid (n=24), linked, glucose substituted (rxn10299)
  24 UDP-glucose + Stearoyllipoteichoic acid (n=24), linked, unsubstituted <=> 24 UDP + 24 H+ + Stearoyllipoteichoic acid (n=24), linked, glucose substituted (rxn10300)
  24 UDP-glucose + Isoheptadecanoyllipoteichoic acid (n=24), linked, unsubstituted <=> 24 UDP + 24 H+ + Isoheptadecanoyllipoteichoic acid (n=24), linked, glucose substituted (rxn10301)
  24 UDP-glucose + Anteisoheptadecanoyllipoteichoic acid (n=24), linked, unsubstituted <=> 24 UDP + 24 H+ + Anteisoheptadecanoyllipoteichoic acid (n=24), linked, glucose substituted (rxn10302)
  24 UDP-glucose + Isotetradecanoyllipoteichoic acid (n=24), linked, unsubstituted <=> 24 UDP + 24 H+ + Isotetradecanoyllipoteichoic acid (n=24), linked, glucose substituted (rxn10303)
  24 UDP-glucose + Isopentadecanoyllipoteichoic acid (n=24), linked, unsubstituted <=> 24 UDP + 24 H+ + Isopentadecanoyllipoteichoic acid (n=24), linked, glucose substituted (rxn10304)
  24 UDP-glucose + Anteisopentadecanoyllipoteichoic acid (n=24), linked, unsubstituted <=> 24 UDP + 24 H+ + Anteisopentadecanoyllipoteichoic acid (n=24), linked, glucose substituted (rxn10305)
  24 UDP-glucose + Isohexadecanoyllipoteichoic acid (n=24), linked, unsubstituted <=> 24 UDP + 24 H+ + Isohexadecanoyllipoteichoic acid (n=24), linked, glucose substituted (rxn10306)

These steps belong to the SEED subsystem Teichoic and lipoteichoic acids biosynthesis.
Class: Cell Wall and Capsule > Gram-Positive cell wall components